Reaction: NADH + acetyl-CoA + H(+) + 3,6,9,12-Octadecatetraenoyl Coenzyme A = CoA + 2,5,8,11,14-Eicosapentaenoyl Coenzyme A + NAD(+) + H2O
Mass and charge balanced.
Compounds:
- NADH (MNXM10; chebi:57945), C21H27N7O14P2, charge -2, SMILES NC(=O)C1=CN([C@@H]2O[C@H](COP(=O)([O-])OP(=O)([O-])OC[C@H]3O[C@@H](N4C=NC5=C4N=CN=C5N)[C@H](O)[C@@H]3O)[C@@H](O)[C@H]2O)C=CC1
- acetyl-CoA (MNXM1104266; chebi:57288), C23H34N7O17P3S, charge -4, SMILES CC(=O)SCCNC(=O)CCNC(=O)[C@H](O)C(C)(C)COP(=O)([O-])OP(=O)([O-])OC[C@H]1O[C@@H](N2C=NC3=C2N=CN=C3N)[C@H](O)[C@@H]1OP(=O)([O-])[O-]
- H(+) (MNXM1; mnx:PROTON), H, charge 1, SMILES [H+]
- 3,6,9,12-Octadecatetraenoyl Coenzyme A (MNXM744440; biggM:3octdectecoa), C39H58N7O17P3S, charge -4, SMILES CCCCC/C=C\C/C=C\C/C=C\C/C=C\CC(=O)SCCNC(=O)CCNC(=O)[C@H](O)C(C)(C)COP(=O)([O-])OP(=O)([O-])OC[C@H]1O[C@@H](N2C=NC3=C2N=CN=C3N)[C@H](O)[C@@H]1OP(=O)([O-])[O-]
- CoA (MNXM727276; chebi:57287), C21H32N7O16P3S, charge -4, SMILES CC(C)(COP(=O)([O-])OP(=O)([O-])OC[C@H]1O[C@@H](N2C=NC3=C2N=CN=C3N)[C@H](O)[C@@H]1OP(=O)([O-])[O-])[C@@H](O)C(=O)NCCC(=O)NCCS
- 2,5,8,11,14-Eicosapentaenoyl Coenzyme A (MNXM744697; biggM:eipencoa), C41H60N7O17P3S, charge -4, SMILES CCCCCC=CCC=CCC=CCC=CCC=CC(=O)SCCNC(=O)CCNC(=O)[C@H](O)C(C)(C)COP(=O)([O-])OP(=O)([O-])OC[C@H]1O[C@@H](N2C=NC3=C(N)N=CN=C32)[C@H](O)[C@@H]1OP(=O)([O-])[O-]
- NAD(+) (MNXM8; chebi:57540), C21H26N7O14P2, charge -1, SMILES NC(=O)C1=CC=C[N+]([C@@H]2O[C@H](COP(=O)([O-])OP(=O)([O-])OC[C@H]3O[C@@H](N4C=NC5=C4N=CN=C5N)[C@H](O)[C@@H]3O)[C@@H](O)[C@H]2O)=C1
- H2O (WATER; mnx:WATER), H2O, charge 0, SMILES [H]O[H]

The same reaction in each source database:
- BiGG: Acetyl-CoA + H+ + Nicotinamide adenine dinucleotide - reduced + 3,6,9,12-Octadecatetraenoyl Coenzyme A = Coenzyme A + H2O H2O + Nicotinamide adenine dinucleotide + 2,5,8,11,14-Eicosapentaenoyl Coenzyme A

Names: Fatty Acid Beta Oxidation (C20:5->C18:4), Peroxisomal

Source identifiers: BiGG FAOXC205C184x
MetaNetX MNXR157384
